Candidate Homo sapiens genes, from OCR of the figure and alias matching: ATM, ELK1, JUN

Caption: A model of a hydroxyurea-induced SAR1-mediated pathway for activating transcription in erythroid cells. Hydroxyurea binds to an unknown cellular receptor, leading to ATM-mediated activation of NF-κB, which in turn activates transcription of the SAR1 promoter, possibly facilitated by cobinding of Elk-1 or EKLF. Increased SAR1 activates JNK/Jun in association with the G protein Giα, affecting the cell cycle and enhancing γ-globin expression. Some of the moderators have yet to be identified. Professional illustration by Patrick Lane, ScEYEnce Studios.
Paper: A step forward back to (induced) fetal. Nancy S. Green. Blood. 2014 Aug 14;124(7):993-995. PMC4133502
Pathway figure: Step forward back to (induced) fetal
